Target: TAF4B
Organism: Homo sapiens
Identifier: Q92750
Protein name: Transcription initiation factor TFIID subunit 4B

Regulation collected from pathway and interaction resources:
Signalling regulators without a cited paper, each activates TAF4B: MAX, MYC [Wang]
Signalling regulators without a cited paper, each acts on TAF4B: TAF1 [PhosphoPoint, Wang]
USF1 (Upstream stimulatory factor 1) induces transcription of TAF4B [ExTRI, NTNU.Curated; PMID 19020761]
Binding partners, no direction known: TAF12 [HINT, Wang; PMID 15601843, 33961781]

Intercellular roles and location: intracellular